T-box(Asn) regulon
Lactobacillus plantarum WCFS1, RegPrecise 3

Biological process: Amino acid metabolism
Effector: Asn-tRNA
Regulator family: RF00230
Regulog: T-box(Asn) - Lactobacillaceae
Regulator type: RNA regulatory element
Size: 2 genes in 1 operons
Method: comparative genomics reconstruction; positions are relative to the first gene's start codon

Regulated operons:
Operon asnA-asnS
  Element: ATAAAAAACGGAGGA... at -330 (score 91.1)
  asnA (lp_0957): Aspartate--ammonia ligase (EC 6.3.1.1)
  asnS (lp_0956): Asparaginyl-tRNA synthetase (EC 6.1.1.22)
